Organism: Homo sapiens
Source: PhosphoSitePlus regulatory sites

Modified sites with a known effect (1):
- S88 phosphorylation: VAILLFKsG______ | domain Dynein_light | function: molecular association, regulation; protein conformation; phosphorylation | process: cell cycle regulation; cell differentiation, altered; apoptosis, altered; apoptosis, inhibited; cell growth, altered | protein binding: LC8 (disrupted); PAK1 (disrupted); MRE11A (induced); 53BP1 (disrupted); BLM (induced); NBS1 (induced); DNA2 (induced); RAD50 (induced); BIM (disrupted) | PMID 15193260; 18084006; 18650427; 19289209; 19863079; 21062069; 23038268; 30464262

Protein: DYNLL1 (dynein light chain LC8-type 1)
Protein type: Microtubule-binding; Motility/polarity/chemotaxis; Motor
UniProt: P63167
